Drug: Emtricitabine, rilpivirine and tenofovir alafenamide
KEGG drug D10836
Also called: Odefsey (TN)

Properties
- Component: Emtricitabine, (Rilpivirine hydrochloride | Rilpivirine), (Tenofovir alafenamide fumarate | Tenofovir alafenamide)

Efficacy
- Antiviral

Diseases
- HIV-1 infection

Targets
- HIV-1 reverse transcriptase

Metabolism
- Enzyme: CTSA, CYP3A
- Transporter: ABCB1

Class
- Antiviral
- DG03107  Anti-HIV agent
- Metabolizing enzyme substrate
- DG01633  CYP3A/CYP3A4 substrate
- Transporter substrate
- DG01665  ABCB1 substrate
- DG03001  CTSA substrate

Classification
- Anatomical Therapeutic Chemical (ATC) classification > J ANTIINFECTIVES FOR SYSTEMIC USE > J05 ANTIVIRALS FOR SYSTEMIC USE > J05A DIRECT ACTING ANTIVIRALS > J05AR Antivirals for treatment of HIV infections, combinations > J05AR19 Emtricitabine, tenofovir alafenamide and rilpivirine
- USP drug classification > Antivirals > Anti-HIV Combinations > Emtricitabine/ Rilpivirine/ Tenofovir Alafenamide Fumarate
- Therapeutic category of drugs in Japan > 6  Agents against pathologic organisms and parasites > 62  Chemotherapeutics > 625  Antivirals > 6250  Antivirals
- Drug groups > Antiviral > DG03107  Anti-HIV agent
- Drug groups > Metabolizing enzyme substrate > DG01633  CYP3A/CYP3A4 substrate
- Drug groups > Transporter substrate > DG01665  ABCB1 substrate
- Drug groups > Transporter substrate > DG03001  CTSA substrate
- Drug classes > Antiviral > DG03107  Anti-HIV agent
- Antimicrobials > Antivirals > Genome replication inhibitor > HIV reverse transcriptase inhibitor
- New drug approvals in Europe [br08329.html] > European public assessment reports (EPAR) authorised medicine
- Drug metabolizing enzymes and transporters [br08309.html] > Drug metabolizing enzymes
- Drug metabolizing enzymes and transporters [br08309.html] > Drug transporters

Comment
- Rilpivirine is primarily metabolized by CYP3A.
- Tenofovir alafenamide is a substrate of cathepsin A, CYP3A and P-gp.
- Therapeutic category: 6250
- ATC code: J05AR19
- Product: D10836<JP/US>

Cross-references
- PubChem: 319902636
